An enzyme

[Reaction]
L-asparagine + H2O = L-aspartate + NH3

[Reactions in KEGG]
Amide + H2O <=> Carboxylate + Ammonia (R06134)
L-Asparagine + H2O <=> L-Aspartate + Ammonia (R00485)

[Substrates]
L-asparagine; H2O

[Products]
L-aspartate; NH3

[Pathways]
Alanine, aspartate and glutamate metabolism (map00250)
Cyanoamino acid metabolism (map00460)
Metabolic pathways (map01100)
Biosynthesis of secondary metabolites (map01110)

The enzyme described above: asparaginase
EC 3.5.1.1
Class: Hydrolases > Acting on carbon-nitrogen bonds, other than peptide bonds > In linear amides
Systematic name: L-asparagine amidohydrolase
Also called: asparaginase II; L-asparaginase; colaspase; elspar; leunase; crasnitin; alpha-asparaginase; crisantaspase

[Orthologs]
60kDa lysophospholipase (ASPG, K13278): human ASPG
L-asparaginase / beta-aspartyl-peptidase (ASRGL1, iaaA, K13051): human ASRGL1; Arabidopsis ASPGB1, ASPGA1; E. coli iaaA
L-asparaginase (ansA, ansB, K01424): budding yeast ASP1, ASP3-1, ASP3-2, ASP3-3, ASP3-4; E. coli ansA, ansB

[History]
EC 3.5.1.1 created 1961

[References]
HALPERN YS and GROSSOWICZ N. Hydrolysis of amides by extracts from Mycobacteria. Biochem J 65:716-20 (1957) PMID:13426090
Ho PP et al. Crystalline L-asparaginase from escherichia coli B. Science 165:510-2 (1969) PMID:4894591
Suld HM and Herbut PA. Guinea pig serum and liver L-asparaginases. Comparison of serum and papain-digested liver L-asparaginases. J Biol Chem 245:2797-801 (1970) PMID:4987975
